myf6 (ZFIN:ZDB-GENE-040309-2)
Organism: Danio rerio
Type: Gene Ontology causal activity model

Annotated activities:
- myf6 acts causally upstream of or within skeletal muscle tissue development [PMID 18297736]